Organism: Arabidopsis thaliana
Assembly: Heterotetramer

Components:
- myo-inositol hexakisphosphate (CHEBI:17401), 1 copy
- zinc(2+) (CHEBI:29105), 3 copies
- TIR1 (Protein TRANSPORT INHIBITOR RESPONSE 1, UniProt Q570C0), 1 copy
- ASK21 (SKP1-like protein 21, UniProt Q8LF97), 1 copy
- RBX1A (RING-box protein 1a, UniProt Q940X7), 1 copy
- CUL1 (Cullin-1, UniProt Q94AH6), 1 copy

Ligands: indole-3-acetic acid (IAA) (CHEBI:16411)
EC: 2.3.2.27
Evidence: biological system reconstruction evidence based on inference from background scientific knowledge used in manual assertion (ECO:0005547)
References: PMID 17410169, PMID 21554755

Complex: SCF(TIR1) ubiquitin ligase complex, variant CUL1-RBX1A-ASK21
Complex Portal accession: CPX-1534
Also called: SCF-TIR1 ubiquitin-ligase complex; CRL1 complex; Cullin-RING Ligase 1 complex; Cullin-RING ubiquitin Ligase 1 complex; Cullin-Really Interesting New Gene E3 Ligase 1; Cullin-RING E3 ubiquitin ligase 1

SCF-TIR1 is a member of the SCF (Skp1-Cullin-F-box) E3 ubiquitin ligase family, which catalyse the last step of ubiquitination cascade, promoting transfer of ubiquitin from an E2 enzyme to form a covalent bond with a substrate lysine. It perceives auxin signal and degrades Aux/IAA transcription repressors.

Properties: CUL1 is elongated and functions as a scaffold in the complex. ASK21 binds to the N-terminal region of CUL1 and acts as an adapter recruiting the F-box protein TIR1 which binds to indole-3-acetic acid (IAA) and the substrate, Aux/IAA transcription repressors. RBX1A binds to the C-terminal cullin-homology domain of CUL1 and recruits E2 enzyme. The leucine-rich repeat domain of TIR1 contains an inositol hexakisphosphate co-factor and recognizes auxin and the Aux/IAA polypeptide substrate through a single surface pocket. Anchored to the base of the TIR1 pocket, auxin binds to a partially promiscuous site. Docked on top of auxin, the Aux/IAA substrate peptide occupies the rest of the TIR1 pocket and completely encloses the hormone-binding site. By filling in a hydrophobic cavity at the protein interface, auxin enhances the TIR1-substrate interactions by acting as a molecular glue.

Gene Ontology: response to auxin (GO:0009733); SCF ubiquitin ligase complex (GO:0019005); auxin-activated signaling pathway (GO:0009734)